S100A10-annexin 2 complex
Mus musculus, CORUM

Functions: intracellular protein transport; protein targeting; protein transport; calcium ion binding
Purification: coimmunoprecipitation
Reference: PMID 12660155

Subunits (2):
- S100a10 (S100 calcium binding protein A10 (calpactin)): Protein S100-A10
- Anxa2 (annexin A2): Annexin A2
